superpathway of menaquinol-9 biosynthesis

Organisms with evidence: Arabidopsis thaliana, Pseudomonas aeruginosa, Vibrio cholerae, Bacillus subtilis, Escherichia coli str. K-12 substr. MG1655, Yersinia enterocolitica, Catharanthus roseus, Enterococcus faecalis, Synechocystis sp. PCC 6803, Mycobacterium tuberculosis H37Rv, Rhodobacter capsulatus
Source: MetaCyc
The source copy stores no step order; order and directions below are inferred from shared metabolites.

Identifier: PWY-5845
Synonyms: vitamin K2 biosynthesis; superpathway of menaquinone-9 biosynthesis
Pathway class: Menaquinol Biosynthesis
Sub-pathways: demethylmenaquinol-9 biosynthesis; nonaprenyl diphosphate biosynthesis I; menaquinol-9 biosynthesis; 2-carboxy-1,4-naphthoquinol biosynthesis
Linked pathways: geranyl diphosphate -> geranyl diphosphate biosynthesis; chorismate -> chorismate biosynthesis I
Expected taxonomic range: Bacteria
Key reactions: o-succinylbenzoate-CoA ligase

Steps:
1. chorismate <=> isochorismate (EC 5.4.4.2; ISOCHORSYN-RXN)
   enzyme: isochorismate synthase [Arabidopsis thaliana], encoded by ICS1 (At1g74710); located in chloroplast
   enzyme: isochorismate synthase [Pseudomonas aeruginosa], encoded by pchA (PA4231)
   enzyme: vibriobactin-specific isochorismate synthase [Vibrio cholerae], encoded by vibC (VC_0773)
   enzyme: isochorismate synthase [Bacillus subtilis], encoded by menF (BSU30830), dhbC (BSU31990)
   enzyme: isochorismate synthase, gene not recorded; cofactors: Mg2+
   enzyme: isochorismate synthase [Escherichia coli], encoded by entC (b0593); cofactors: Mg2+
   enzyme: isochorismate synthase [Escherichia coli], encoded by menF (b2265); cofactors: Mg2+; inhibited by N-ethylmaleimide, 2-mercaptoethanol, L-dithiothreitol; located in cytosol
   enzyme: isochorismate synthase [Yersinia enterocolitica], encoded by irp9 (Q9X9I8)
   enzyme: isochorismate synthase [Catharanthus roseus], encoded by ICS
2. H+ + isochorismate + 2-oxoglutarate => 2-succinyl-5-enolpyruvoyl-6-hydroxy-3-cyclohexene-1-carboxylate + CO2 (EC 2.2.1.9; 2.5.1.64-RXN)
   enzyme: 2-succinyl-6-hydroxy-2,4-cyclohexadiene-1-carboxylate synthase, gene not recorded (protein PHYLLO [multifunctional])
   enzyme: 2-succinyl-5-enolpyruvyl-6-hydroxy-3-cyclohexene-1-carboxylate synthase [Bacillus subtilis], encoded by menD (BSU30820)
   enzyme: 2-succinyl-5-enolpyruvyl-6-hydroxy-3-cyclohexene-1-carboxylate synthase, gene not recorded; cofactors: thiamine diphosphate, Mn2+
   enzyme: 2-succinyl-5-enolpyruvyl-6-hydroxy-3-cyclohexene-1-carboxylate synthase [Escherichia coli], encoded by menD (b2264); cofactors: thiamine diphosphate, Mg2+, Mn2+; inhibited by tetrahydrothiamine diphosphate
   enzyme: 2-succinyl-5-enolpyruvyl-6-hydroxy-3-cyclohexene-1-carboxylate synthase [Enterococcus faecalis], encoded by menD (EF_0448)
   enzyme: 2-succinyl-5-enolpyruvyl-6-hydroxy-3-cyclohexene-1-carboxylate synthase [Synechocystis sp. PCC 6803], encoded by menD (sll0603)
   enzyme: 2-succinyl-5-enolpyruvyl-6-hydroxy-3-cyclohexene-1-carboxylate synthase [Arabidopsis thaliana], encoded by PHYLLO; located in chloroplast
3. 2-succinyl-5-enolpyruvoyl-6-hydroxy-3-cyclohexene-1-carboxylate => (1R,6R)-6-hydroxy-2-succinylcyclohexa-2,4-diene-1-carboxylate + pyruvate (EC 4.2.99.20; RXN-9310)
   enzyme: (1R,6R)-2-succinyl-6-hydroxy-2,4-cyclohexadiene-1-carboxylate synthase [Escherichia coli], encoded by menH (b2263); located in cytosol
   enzyme: (1R,6R)-2-succinyl-6-hydroxy-2,4-cyclohexadiene-1-carboxylate synthase, gene not recorded (protein PHYLLO [multifunctional])
   enzyme: (1R,6R)-2-succinyl-6-hydroxy-2,4-cyclohexadiene-1-carboxylate synthase [Arabidopsis thaliana], encoded by PHYLLO; located in chloroplast
4. (1R,6R)-6-hydroxy-2-succinylcyclohexa-2,4-diene-1-carboxylate => 2-succinylbenzoate + H2O (EC 4.2.1.113; O-SUCCINYLBENZOATE-COA-SYN-RXN)
   enzyme: o-succinylbenzoate synthase, gene not recorded (protein PHYLLO [multifunctional])
   enzyme: o-succinylbenzoate synthase [Escherichia coli], encoded by menC (b2261); cofactors: Mg2+; located in cytosol
   enzyme: O-succinylbenzoate synthase, gene not recorded; cofactors: thiamine diphosphate, Mn2+
   enzyme: o-succinylbenzoate synthase [Bacillus subtilis], encoded by menC (BSU30780)
   enzyme: o-succinylbenzoate synthase [Arabidopsis thaliana], encoded by PHYLLO; located in chloroplast
5. 2-succinylbenzoate + coenzyme A + ATP => 4-(2'-carboxyphenyl)-4-oxobutyryl-CoA + AMP + diphosphate (EC 6.2.1.26; O-SUCCINYLBENZOATE-COA-LIG-RXN)
   enzyme: 2-succinylbenzoate--CoA ligase [Enterococcus faecalis], encoded by menE (EF_0446)
   enzyme: o-succinylbenzoate--CoA ligase [Synechocystis sp. PCC 6803], encoded by menE (Q55182)
   enzyme: 2-succinylbenzoate--CoA ligase [Bacillus subtilis], encoded by menE (BSU30790)
   enzyme: o-succinylbenzoate—CoA ligase [Escherichia coli], encoded by menE (b2260); cofactors: Mg2+; inhibited by Fe2+, Hg2+, diethylpyrocarbonate; located in cytosol
6. H+ + 4-(2'-carboxyphenyl)-4-oxobutyryl-CoA => 1,4-dihydroxy-2-naphthoyl-CoA + H2O (EC 4.1.3.36; NAPHTHOATE-SYN-RXN)
   enzyme: naphthoyl-CoA synthase [Bacillus subtilis], encoded by menB (BSU30800)
   enzyme: 1,4-dihydroxy-2-naphthoyl-CoA synthase [Escherichia coli], encoded by menB (b2262); cofactors: hydrogencarbonate; inhibited by 1,4-dihydroxy-2-naphthoyl-CoA (competitive), nitrate (competitive); located in cytosol
   enzyme: naphthoyl-CoA synthase [Synechocystis sp. PCC 6803], encoded by menB (P73495)
   enzyme: naphthoyl-CoA synthase [Mycobacterium tuberculosis], encoded by menB (Rv0548c)
7. 1,4-dihydroxy-2-naphthoyl-CoA + H2O => H+ + 1,4-dihydroxy-2-naphthoate + coenzyme A (EC 3.1.2.28; RXN-9311)
   enzyme: 1,4-dihydroxy-2-naphthoyl-CoA thioesterase, gene not recorded (protein DHNA-CoA thioesterase)
   enzyme: 1,4-dihydroxy-2-naphthoyl-CoA thiolesterase, gene not recorded (protein PHYLLO [multifunctional])
   enzyme: 1,4-dihydroxy-2-naphthoyl-CoA hydrolase [Synechocystis sp. PCC 6803], encoded by slr0204
   enzyme: 1,4-dihydroxy-2-naphthoyl-CoA thioesterase [Arabidopsis thaliana], encoded by DHNAT2 (At5g48950); located in peroxisome
   enzyme: 1,4-dihydroxy-2-naphthoyl-CoA hydrolase [Escherichia coli], encoded by menI (b1686); located in cytosol
   enzyme: 1,4-dihydroxy-2-naphthoyl-CoA hydrolase [Arabidopsis thaliana], encoded by DHNAT1; located in peroxisome
   enzyme: 1,4-dihydroxy-2-naphthoyl-CoA hydrolase [Arabidopsis thaliana], encoded by PHYLLO; located in chloroplast
8. geranyl diphosphate + 7 isopentenyl diphosphate => all-trans-nonaprenyl diphosphate + 7 diphosphate (EC 2.5.1.84; TRANS-OCTAPRENYLTRANSTRANSFERASE-RXN)
   enzyme: solanesyl diphosphate synthase [Rhodobacter capsulatus], encoded by sds1 (O24743)
9. all-trans-nonaprenyl diphosphate + 1,4-dihydroxy-2-naphthoate + H+ => demethylmenaquinol-9 + diphosphate + CO2 (EC 2.5.1.74; RXN-9204)
   enzyme: 1,4-dihydroxy-2-naphthoate:polyprenyltransferase, gene not recorded
   follows step 7
10. S-adenosyl-L-methionine + demethylmenaquinol-9 => menaquinol-9 + S-adenosyl-L-homocysteine + H+ (EC 2.1.1.163; RXN-9205)
   enzyme: S-adenosylmethionine:2-demethylmenaquinol-9 methyltransferase, gene not recorded (protein S-adenosylmethionine:2-demethylmenaquinol methyltransferase)

Genes (19): ICS1, pchA, vibC, menF, entC, dhbC, irp9, ICS, menD, PHYLLO, menH, menC, menE, menB, slr0204, DHNAT2, menI, DHNAT1, sds1
